MAP2K6 (mitogen-activated protein kinase kinase 6)
Homo sapiens, PhosphoSitePlus kinase-substrate dataset

Notation: residue and position, then seven residues on each side, with modifiable residues in lower case

Substrates (6):
- HSF4 (heat shock transcription factor 4): T471 LGLPGALtIYSTPES (in vivo)
- MAP2K6 (mitogen-activated protein kinase kinase 6): S207 IsGyLVDsVAKtIDA in Pkinase (in vivo); Y219 IDAGCKPyMAPERIN in Pkinase (in vitro)
- MAPK12 (mitogen-activated protein kinase 12): Y185 ADsEMtGyVVTRWYR in Pkinase (in vitro); T183 RQADsEMtGyVVTRW in Pkinase (in vitro)
- MAPK13 (mitogen-activated protein kinase 13): T180 RHADAEMtGyVVtRW in Pkinase (in vivo); Y182 ADAEMtGyVVtRWYR in Pkinase (in vivo)
- MAPK14 (mitogen-activated protein kinase 14): T180 RHtDDEMtGyVAtRW in Pkinase (in vivo and in vitro); Y182 tDDEMtGyVAtRWYR in Pkinase (in vivo and in vitro)
- PAK6 (p21 (RAC1) activated kinase 6): Y566 KsLVGtPyWMAPEVI in Pkinase (in vivo)
